SynGO synapse annotation of Kctd12
Organism: Rattus norvegicus
Type: Gene Ontology causal activity model
Rationale: Subcellular distribution of KCTD12 was assessed in pre-embedding immunoelectron microscopy (Figure 2b) and in immunolabelling of freeze-fracture replicas of the hippocampal CA1 region (Figure 2c). Both techniques localized the anti-KCTD12 immunoreactivity to the plasma membrane of presynaptic and postsynaptic compartments of principal cells that were also stained by anti-GABAB1. Immunogold particles were most abundant at the extrasynaptic plasma membrane of dendritic spines and dendritic shafts of pyramidal cells, but also found at the presynaptic membranes of boutons of putative excitatory cells. No antibody specificity control in manuscript (minus primary or pre-absorption control). Experimental description: Hippocampal sections of adult Wistar rats. Genebank accession number: EDM02446.1 (primary sequence in Supplementary Fig. 4) Epitope used for antibody generation: RRGVHKEGSLGDELLPLGYAEPE (Supplementary Fig. 5)
Gene products: Kctd12

Annotated activities:
1. activity of Kctd12 [PMID 20400944]
   occurs in: postsynaptic membrane (part of hippocampal formation) [PMID 20400944]